Emerging role of nuclear architecture in DNA repair and genome maintenance
The emerging role of nuclear architecture in DNA repair and genome maintenance. Tom Misteli, et al. Nat Rev Mol Cell Biol. ;10(4):243-254. PMC3478884, F1

a | In mammalian cells, the presence of a double-stranded DNA break (DSB) is originally sensed by the MRN (MRE11–RAD50–NBS1) sensor complex. The recruitment of MRN activates the transducer kinase ATM, which associates with DSBs and phosphorylates the histone variant H2AX (dark yellow) in DSB-flanking nucleosomes. The mediator MDC1 protein then binds to γ-H2AX and recruits additional copies of MRN and ATM, leading to spreading of the repair machinery along the chromosome. MDC1 also recruits ubiquitin ligase activities (for example, RNF8) that are responsible for the recruitment of downstream factors such as 53BP1 and BRAC1. DNA is then resected to single-stranded DNA (ssDNA) and recognized by replication protein A (RPA), which results in the recruitment of ATR through its interacting partner ATRIP. Both the ATM- and the ATR-dependent branches of the pathway, independently or in concert, lead to the activation of the checkpoint kinases CHK1 and CHK2. b | In Saccharomyces cerevisae, the DNA-damage response (DDR) cascade starts with the binding of the MRX (Mre11–Rad50–Xrs2) complex to the DSB. MRX recruits the Tel1 kinase, which phosphorylates histone H2A. After resection, ssDNA is sensed by RPA, which recruits the Ddc1–Mec3–Rad17 (known as 9–1–1 complex in mammals) sensor complex (Rad24 acts as a clamp loader) and the Ddc2–Mec1 complex independently. Next, Rad9 is recruited through its affinity for phosphorylated H2A and methylated H3, and the checkpoint kinases Chk1 and Rad53 are activated.

Candidate Homo sapiens genes, from OCR of the figure and alias matching: MRE11, RAD50, ATM, ATR, ATRIP, RNF8
Candidate Mus musculus genes, from OCR of the figure and alias matching: Atm, Rad17, Atr, Atrip, Rnf8
